Decoding the sweet regulation of apoptosis: the role of glycosylation and galectins in apoptotic signaling pathways
Decoding the sweet regulation of apoptosis: the role of glycosylation and galectins in apoptotic signaling pathways. Kamil Seyrek, et al. Cell Death Differ. 2019 Jun;26(6):981-993. PMC6748114, Fig. 3

Gal-3 comprises a serine phosphorylation site, which is involved in its translocation into the cytosol. Following the phosphorylation of Gal-3 by Casein Kinase 1 (CK1), Gal-3 translocates from the nucleus to the cytoplasm. The phosphorylated form of Gal-3(pGal-3) in the cytoplasm induces Bad phosphorylation via Erk pathway. pGal-3 promotes Akt activation, which blocks cleavage of Bid into tBid preventing mitochondrial outer membrane polarization. Gal-3 also attenuates cytochrome C release from the mitochondria by decreasing Bad expression. Synexin is required for Gal-3 translocation from the nucleus into the cytoplasm. In Type I cells, Gal-3 has been reported to interact with CD95, which results in high amounts of death-inducing signaling complex and active caspase-8. Extracellular Gal-3 binds to the CD29/CD7 complex, which triggers the activation of an intracellular apoptotic signaling cascade followed by cytochrome C release from mitochondria. Figure is modified from []

Automatic matches of the figure's words to Homo sapiens gene names (unchecked): FAS, EIF2AK3, BAD, BCL2, CSNK1A1, FADD, ITGB1, CD7
